EC 2.7.1.19, phosphoribulokinase (SABIO-RK enzyme)
Other names: ATP:D-ribulose-5-phosphate 1-phosphotransferase; phosphopentokinase; ribulose-5-phosphate kinase; phosphopentokinase; phosphoribulokinase (phosphorylating); 5-phosphoribulose kinase; ribulose phosphate kinase; PKK; PRuK; PRK
Class: Transferases > Transferring phosphorous-containing groups > Phosphotransferases with an alcohol group as acceptor

Reactions measured:
- ATP + D-Ribulose 5-phosphate <-> ADP + D-Ribulose 1,5-bisphosphate